SynGO synapse annotation of Il1rap
GO-CAM causal activity model. Organism: Mus musculus.
Rationale: Fig.6 The ECD of IL-1RAcP and IL-1RAcPb bind the PTPδ ECD Authors note: - Adhesion is measured in a cell aggregation assay on a sensor chip. - The referenced figures show adhesive properties in non-neuronal cells. The functional relevance for synapse formation between these pre- and postsynaptic proteins is represented in other tickets based on this paper.. Experimental description: - Overexpressed 1RAcP is of mouse species: "The entire coding sequences of mouse IL-1RAcP, IL-1RAcPb, ..."

Annotated activities:
1. activity of Il1rap [cell-based assay, confocal microscopy, over expression analysis: PMID 22357843]
   part of: synaptic membrane adhesion (occurs in glutamatergic synapse (part of cerebral cortex)) [PMID 22357843]

Gene products: Il1rap